Organism: Tomato big bud phytoplasma

Sub-pathway: pyruvate from D-glyceraldehyde 3-phosphate
Step 3 of 5: 2,3-bisphosphoglycerate-independent phosphoglycerate mutase, gene gpmI, UniProt Q8L2S1, EC 5.4.2.12
  (2R)-2-phosphoglycerate = (2R)-3-phosphoglycerate [RHEA:15901]
  Cofactors: Mn(2+)
  Evidence for the pathway: by similarity

Pathway: glycolysis (carbohydrate degradation) in Tomato big bud phytoplasma.
